Enzyme: 8-hydroxyquercetin 8-O-methyltransferase
EC 2.1.1.88
Class: Transferases > Transferring one-carbon groups > Methyltransferases
Systematic name: S-adenosyl-L-methionine:3,5,7,8,3',4'-hexahydroxyflavone 8-O-methyltransferase
Also called: flavonol 8-O-methyltransferase; flavonol 8-methyltransferase; S-adenosyl-L-methionine:3,3',4',5,7,8-hexahydroxyflavone 8-O-methyltransferase; 8-hydroxyquercitin 8-O-methyltransferase [mis-spelt]

Reaction
  S-adenosyl-L-methionine + 3,5,7,8,3',4'-hexahydroxyflavone = S-adenosyl-L-homocysteine + 3,5,7,3',4'-pentahydroxy-8-methoxyflavone

Reactions in KEGG
  S-Adenosyl-L-methionine + Gossypetin <=> S-Adenosyl-L-homocysteine + Corniculatusin (R04398)

Substrates
  S-adenosyl-L-methionine; 3,5,7,8,3',4'-hexahydroxyflavone

Products
  S-adenosyl-L-homocysteine; 3,5,7,3',4'-pentahydroxy-8-methoxyflavone

Comment
  Also acts on 8-hydroxykaempferol, but not on the glycosides of 8-hydroxyflavonols. An enzyme from the flower buds of Lotus corniculatus.

History
  EC 2.1.1.88 created 1989

References
  Jay M et al. Purification, properties and kinetic mechanism of flavonol 8-O-methyltransferase from Lotus corniculatus L. Eur J Biochem 153:321-5 (1985) PMID:4076180
